Reaction: isoxazolin-5-one + O-acetyl-L-serine = 3-(5-oxoisoxazolin-2-yl)-L-alanine + H(+) + acetate
Mass and charge balanced.
Compounds:
- isoxazolin-5-one (MNXM1100654; chebi:76851), C3H3NO2, charge 0, SMILES O=C1C=CNO1
- O-acetyl-L-serine (MNXM418; chebi:58340), C5H9NO4, charge 0, SMILES CC(=O)OC[C@H]([NH3+])C(=O)[O-]
- 3-(5-oxoisoxazolin-2-yl)-L-alanine (MNXM127136; chebi:76855), C6H8N2O4, charge 0, SMILES [NH3+][C@@H](CN1C=CC(=O)O1)C(=O)[O-]
- H(+) (MNXM1; mnx:PROTON), H, charge 1, SMILES [H+]
- acetate (MNXM26; chebi:30089), C2H3O2, charge -1, SMILES CC(=O)[O-]

The same reaction in each source database:
- KEGG: O-Acetyl-L-serine + Isoxazolin-5-one <=> 3-(5-Oxoisoxazolin-2-yl)-L-alanine + Acetate
- MetaCyc: O-acetyl-L-serine + isoxazolin-5-one => 3-(5-oxoisoxazolin-2-yl)-L-alanine + acetate + H+
- Rhea: isoxazolin-5-one + O-acetyl-L-serine = 3-(5-oxoisoxazolin-2-yl)-L-alanine + acetate + H(+)
- ModelSEED: O-Acetyl-L-serine + isoxazolin-5-one = Acetate + H+ + 3-(5-oxoisoxazolin-2-yl)-L-alanine

Names: O-acetyl-L-serine:isoxazolin-5-one 2-(2-amino-2-carboxyethyl)transferase; beta-(isoxazolin-5-on-2-yl)-L-alanine synthase
EC numbers: 2.5.1.118 (beta-(isoxazolin-5-on-2-yl)-L-alanine synthase)
Source identifiers: KEGG R10839, MetaCyc RXN-15245, Rhea 22112, ModelSEED rxn43560
MetaNetX MNXR114154
